Decuroside III
KEGG compound C09257

Properties:
Formula: C26H34O14
Exact mass: 570.1949
Mol weight: 570.54

Classification:
Phytochemical compounds > Phenylpropanoids > Coumarins > Furanocoumarins

Cross-references:
CAS: 96638-81-2
PubChem: 11448
ChEBI: 4352
KNApSAcK: C00002464
NIKKAJI: J2.769.102A
